# Fur regulon

Organism: Colwellia psychrerythraea 34H
Source: RegPrecise 3
Regulator type: Transcription factor
Regulation mode: repressor (activator)
Size: 18 genes in 10 operons
Method: comparative genomics reconstruction; positions are relative to the first gene's start codon

Regulated operons:
Operon fhuE-pepSY
  Sites: TAACGATAATGATTAGTATTT at -85 (score 5.1); TAATGATTAGTATTTGCATTT at -79 (score 4.9)
  fhuE (CPS_2724): TonB-dependent siderophore receptor
  pepSY (CPS_2723): putative iron-regulated membrane protein
Operon Patl_2402
  Site: AAATAATAACAATTATCATTA at -66 (score 5.9)
  Patl_2402 (CPS_4213): Ferric aerobactin receptor
Operon CPS_1855-CPS_1856
  Site: AAATGTAAATTGTTATCAATC at -155 (score 5.1)
  CPS_1855: conserved protein of unknown function; putative membrane-associated protein
  CPS_1856: putative exported protein
Operon CPS_3425-piuC
  Site: AAATGATAATGATTACCATTA at -104 (score 5.9)
  CPS_3425: Ferrichrome-iron receptor
  piuC (CPS_3426): Iron-uptake factor PiuC
Operon hugA
  Site: AGATCATAATGATTCTTATTT at -43 (score 5.4)
  hugA (CPS_1858): Heme transport protein
Operon bfr1-bfr2
  Sites: TAATGAAAATACAAATTATTT at -155 (score 4.6); AAATACAAATTATTTTCACTT at -149 (score 5.4)
  bfr1 (CPS_1167): Bacterioferritin subunit 1
  bfr2 (CPS_1168): Bacterioferritin, subunit 2
Operon bfd
  Site: TATTGATAATTGTTATCATTA at -76 (score 5.8)
  bfd (CPS_1169): Bacterioferritin-associated ferredoxin
Operon COG4774
  Sites: AAATGAAAAATATTATAAAAA at -296 (score 4.7); TATTGATAATCATTATCATTA at -62 (score 6)
  COG4774 (CPS_1347): Outer membrane receptor for monomeric catechols, TonB-dependent
Operon ATW7_00890-pepSY-ATW7_00900
  Site: AAATGATAATGGTTTTTATTT at -148 (score 6)
  ATW7_00890 (CPS_0262): iron uptake protein
  pepSY (CPS_0263): iron-regulated membrane protein
  ATW7_00900 (CPS_0264): iron uptake protein
Operon fbpA-fbpB-fbpC
  Site: TAATGAGAGTGATTCGTATAT at -86 (score 4.6)
  fbpA (CPS_1012): Ferric iron ABC transporter, iron-binding protein
  fbpB (CPS_1013): Ferric iron ABC transporter, permease protein
  fbpC (CPS_1014): Ferric iron ABC transporter, ATP-binding protein

Biological process: Iron homeostasis
Effector: Iron ion, (Fe2+)
Regulator family: FUR
Regulator locus tag: CPS_1575
Regulog: Fur - Alteromonadales
